Fatty acid biosynthesis in Yersinia pseudotuberculosis serotype IB (strain PB1/+)

Class: Lipid metabolism

Member: Acyl carrier protein, gene acpP (YPTS_2558), UniProt B2K755
  Location: Cytoplasm
  Function: Carrier of the growing fatty acid chain in fatty acid biosynthesis.
  Evidence for the pathway: by sequence model
Member: Enoyl-[acyl-carrier-protein] reductase [NADH], gene fabV (YPTS_4200), UniProt B2K867, EC 1.3.1.9
  a 2,3-saturated acyl-[ACP] + NAD(+) = a (2E)-enoyl-[ACP] + NADH + H(+) [RHEA:10240]
  Evidence for the pathway: by sequence model
